MNXR180843: triacylglycerol acylhydrolase (18:0/18:1(9Z)/16:0)

Reaction: hexadecanoate + 1,2-Diacyl-sn-glycerol (1-octadecanoyl,2-(9Z)-octadecenoyl, 18:0/18:1(9Z)) = Triacylglycerol (18:0/18:1(9Z)/16:0) + H2O
Not balanced or not checked.
Compounds:
- hexadecanoate (MNXM108; chebi:7896), C16H31O2, charge -1, SMILES CCCCCCCCCCCCCCCC(=O)[O-]
- 1,2-Diacyl-sn-glycerol (1-octadecanoyl,2-(9Z)-octadecenoyl, 18:0/18:1(9Z)) (MNXM145575; biggM:12dgr1801819Z)
- Triacylglycerol (18:0/18:1(9Z)/16:0) (MNXM728784; seedM:cpd30575)
- H2O (WATER; mnx:WATER), H2O, charge 0, SMILES [H]O[H]

The same reaction in each source database:
- ModelSEED rxn35105 (triacylglycerol acylhydrolase (18:0/18:1(9Z)/16:0); R_TAGAH1801819Z160): H2O + Triacylglycerol (18:0/18:1(9Z)/16:0) = H+ + Palmitate + 1,2-Diacyl-sn-glycerol (1-octadecanoyl,2-(9Z)-octadecenoyl, 18:0/18:1(9Z))
